Pathway figure: ANKRD11 associated with intellectual disability and autism regulates dendrite differentiation via the BDNF/TrkB signaling pathway
Paper: ANKRD11 associated with intellectual disability and autism regulates dendrite differentiation via the BDNF/TrkB signaling pathway. Minhan Ka, et al. Neurobiol Dis. ;111:138-152. PMC5803300, F8
Text mining of the figure suggests these Homo sapiens genes: BDNF, ANKRD11, DNMT1, MECP2

Caption: In the presence of ANKRD11, Histone H3 and p53 are acetylated in the promoter regions of dendrite-associated genes such as Trkb, which results in transcription of the genes. Increased Trkb expression activates TrkB signaling leading to the growth and arborization of cortical dendrites. In the absence of ANKRD11, Hisone H3 acetylation is suppressed. Gene expression repressors including MeCP2 and DNMT1 accumulate on dendrite-associated gene promoters and suppress expression of the genes. Thereby, dendritic outgrowth and arborization are inhibited via decreased TrkB signaling.
